Relations of Homo sapiens H1-0 in Comparative Toxicogenomics Database, through Pathway Commons
This database curates links between chemicals and genes. Its gene-to-gene pairs are inferred by rule, often only because both genes are linked to the same chemical, so the cited papers may not show a direct effect.

H1-0 has its expression controlled by ESR2 [PMID 20884965]; INS [PMID 28628672]; NOG [PMID 27188386]; PPARA [PMID 19710929].
H1-0 is affected by (-)-epigallocatechin 3-gallate [PMID 22079256]; 2-methylcholine [PMID 21179406]; 3-isobutyl-1-methyl-7H-xanthine [PMID 28628672]; 4,4'-sulfonyldiphenol [PMID 34186270]; 5-aza-2'-deoxycytidine [PMID 17330099]; 5-azacytidine [PMID 16006241]; Arsenic Trioxide [PMID 22521957]; Bisphenol B [PMID 34186270]; FR900359 [PMID 37730182]; N(alpha)-methyl-L-tryptophan [PMID 31054353]; N-methyl-4-phenylpyridinium [PMID 24810058]; Silver [PMID 26014281]; acrylamide [PMID 32763439]; all-trans-retinoic acid [PMID 16006241, 21934132, 33167477]; alpha phellandrene [PMID 25075043]; aristolochic acid A [PMID 33212167]; belinostat [PMID 19606018, 27188386]; benzo[a]pyrene [PMID 22316170, 27901495]; benzo[a]pyrene diol epoxide I [PMID 19150397, 20018196, 20382639]; bis(2-ethylhexyl) phthalate [PMID 31163220]; bisphenol A [PMID 28628672, 30903817, 34186270, 37567409]; bisphenol F [PMID 34186270]; cadmium atom [PMID 35301059]; caffeine [PMID 31195006]; carbamazepine [PMID 25979313].
H1-0 is affected by chromium(6+) [PMID 30690063]; cisplatin [PMID 27392435]; cobalt dichloride [PMID 19320972, 19376846]; copper(II) sulfate [PMID 19549813]; crocidolite asbestos [PMID 18687144]; cyclosporin A [PMID 20106945, 25562108]; deguelin [PMID 33512557]; deoxynivalenol [PMID 31863870, 35307453]; dexamethasone [PMID 28628672]; disodium selenite [PMID 18175754]; dorsomorphin [PMID 27188386]; doxorubicin [PMID 29803840]; ethanol [PMID 28986285]; genistein [PMID 20884965]; hydrogen peroxide [PMID 20044591]; indometacin [PMID 28628672]; methylmercury chloride [PMID 28001369]; nickel sulfate [PMID 22714537]; paracetamol [PMID 29067470]; perfluorononanoic acid [PMID 32588087, 33138996]; perfluorooctanoic acid [PMID 26879310]; phenylmercury acetate [PMID 26272509, 27188386]; pirinixic acid [PMID 19710929]; potassium chromate [PMID 22079256, 22714537]; ribonucleotide.
H1-0 is affected by sulforaphane [PMID 31838189]; sunitinib [PMID 31533062]; tamoxifen [PMID 14699072]; tebufenpyrad [PMID 33512557]; thifluzamide [PMID 33512557]; thimerosal [PMID 27188386]; trichostatin A [PMID 19606018, 24935251]; tunicamycin [PMID 29453283]; urethane [PMID 28818685]; valproic acid [PMID 23179753, 24935251, 25979313, 29154799]; vorinostat [PMID 17330099].